Pathway figure: C/EBP in neurite regeneration
Paper: Identification of the role of C/EBP in neurite regeneration following microarray analysis of a L. stagnalis CNS injury model. Mila Aleksic, et al. BMC Neurosci. 2012;13:2-2. PMC3315421, F7
Text mining of the figure suggests these Mus musculus genes: Dlk1, Loca1, ac, Ebp

Caption: Schematic illustration of the potential mechanisms of C/EBP action in maintaining distal axon integrity following axotomy. C/EBP mRNA is expressed in both the soma and axon [,]. In the soma, C/EBP functions as a transcription factor and results in the transcription of regenerative-associated genes, such as α-tubulin and GAP-43, via a cAMP/PKA/CREB dependent signalling pathway []. Axon injury also activates an ERK-dependent pathway that results in the phosphorylation of C/EBP and further activation of pro-regenerative genes []. In both proximal and distal axons, C/EBP mRNA is stabilized by DLK-1 following axotomy []. Local protein synthesis of C/EBP in the distal axon may be required for regeneration or to prevent degeneration of distal axons following injury.
